beta-D-Gal-(1->4)-beta-D-Glc-(1->3)-alpha-D-GalNAc-PP-Und (cpd47247) in ModelSEED biochemistry

formula C75H123NO22P2, charge -2, mass 1452.738; SMILES CC(=O)N[C@H]1[C@@H](OP(=O)([O-])OP(=O)([O-])OC/C=C(/C)CC/C=C(/C)CC/C=C(/C)CC/C=C(/C)CC/C=C(/C)CC/C=C(/C)CC/C=C(/C)CC/C=C(/C)CC/C=C(\C)CC/C=C(\C)CCC=C(C)C)O[C@H](CO)[C@H](O)[C@@H]1O[C@@H]1O[C@H](CO)[C@@H](O[C@@H]2O[C@H](CO)[C@H](O)[C@H](O)[C@H]2O)[C@H](O)[C@H]1O; InChIKey PGOLTABEHJUOKW-WOOXDRRYSA-L

Synonyms: beta-D-galactopyranosyl-(1->4)-beta-D-glucopyranosyl-(1->3)-N-acetyl-alpha-D-galactosaminyl-diphospho-ditrans,octacis-undecaprenol

MetaCyc CPD-23916

Formed in:
- UDP-D-galactopyranose + beta-D-Glc-(1->3)-alpha-D-GalNAc-PP-Und <=> UDP + H+ + beta-D-Gal-(1->4)-beta-D-Glc-(1->3)-alpha-D-GalNAc-PP-Und (rxn60691)
Consumed in:
- UDP-N-acetylglucosamine + beta-D-Gal-(1->4)-beta-D-Glc-(1->3)-alpha-D-GalNAc-PP-Und <=> UDP + H+ + beta-D-Gal-(1->4)-[beta-D-GlcNAc-(1->2)]-beta-D-Glc-(1->3)-alpha-D-GalNAc-PP-Und (rxn59920)